Comp6_Recirc_0 (Physiome JSim model)

MODEL NUMBER: 0118 MODEL NAME: Comp6_Recirc SHORT DESCRIPTION: Six compartment model with flow, exchange, and recirculation. DIAGRAM:
CC2*(1-clear) <----------<---------------------------<---------------<---------------< Fp| OPERATOR 1 Cin OPERATOR 2 OPERATOR 3 | | _________________ | ______ _______ _______ _______ ^ v |Vp CA1(t) | CA1 v |VB1 | |VB2 | |VC1 | |VC2 | | Creturn -->| |--->(+)--->| CB1 |->| CB2 |----->| CC1 |->| CC2 |->| | PSg | |_____| |_____| |_____| |_____| | ^ | --------|-------- FLOW = Fp ml/(g*min) --> | v | | | |Visfp CA2(t) | -----------------
DETAILED DESCRIPTION: System is composed of 6 compartments, five of them in series, with one in parallel. The system is divided into three operators with recirculation as diagrammed. Exchange is allowed in only the first operator. The second and third operators are each composed of two stirred tanks operators in series. The input function, Cin, is positioned between the first and second operators but could be positioned anywhere. A fractional clearance occurs between the output of the third operator with the remainder recirculating to the first operator.
This model can be used to explore the theory of John L.Stephenson, Bull Math Biophys 10: 117-121, 1948.and Bull Math Biophys 22:1-17, 1960.
KEY WORDS: compartment, compartmental, flow, first order process, recirculating, tutorial, transit time, clearance, six compartment
REFERENCES: John L.Stephenson, Bull Math Biophys 10: 117-121, 1948.
John L.Stephenson, Bull Math Biophys 22:1-17, 1960.
REVISION HISTORY: Original Author : JBB Date: July/06 Revised by : GR Date: 12/23/09 Revision: 1) Update code and plots
Revised by : BEJ Date: 12/31/09 Revision: 1) Update comments 2) Add notes for plots


Rules and equations
- d(CA1)/dt = Fp / Vp * (Creturn - CA1) + PSg / Vp * (CA2 - CA1) * 0.0166667
- d(CA2)/dt = PSg / Visfp * (CA1 - CA2) * 0.0166667
- d(CB1)/dt = Fp / VB1 * (CA1 + Cin - CB1)
- d(CB2)/dt = Fp / VB2 * (CB1 - CB2)
- d(CC1)/dt = Fp / VC1 * (CB2 - CC1)
- d(CC2)/dt = Fp / VC2 * (CC1 - CC2)
- Creturn = (1 - clear) * CC2
- stat = AreaTbar
- Cout = {CA1 if stat = 1; otherwise {CB1 if stat = 2; otherwise {CB2 if stat = 3; otherwise {CC1 if stat = 4; otherwise {CC2 if stat = 5; otherwise {Creturn if stat = 6; otherwise 0}}}}}}
- d(S2_in)/dt = Cin * time
- d(S2_out)/dt = Cout * time
- d(Area_in)/dt = Cin
- d(Area_out)/dt = Cout
- Tbar_in = {S2_in / Area_in if Area_in > 0; otherwise 0}
- Tbar_out = {S2_out / Area_out if Area_out > 0; otherwise 0}
- Tbar_sys = {Tbar_out - Tbar_in if Tbar_out > Tbar_in; otherwise 0}

Parameters
CB2 = 0 mM; CB1 = 0 mM; AreaTbar = 5; S2_in = 0 mM*sec^2; CA2 = 0 mM; CA1 = 0 mM; PSg = 0.2 ml/(g*min); VC2 = 0.07 ml/g; VC1 = 0.06 ml/g; clear = 0; Area_out = 0 mM*sec; Vp = 0.02 ml/g
Area_in = 0 mM*sec; Visfp = 0.02 ml/g; Cin mM; CC2 = 0 mM; CC1 = 0 mM; S2_out = 0 mM*sec^2; VB2 = 0.03 ml/g; Fp = 0.01 ml/(g*sec); VB1 = 0.02 ml/g